2-amino-2-deoxyisochorismic acid (cpd17073) in ModelSEED biochemistry

formula C10H10NO5, charge -1; SMILES C=C(O[C@H]1C=CC=C(C(=O)[O-])[C@@H]1[NH3+])C(=O)[O-]; InChIKey OKLGKGPAZUNROU-YUMQZZPRSA-M

Synonyms: (2S)-2-Amino-4-deoxychorismate; (2S)-2-amino-2-deoxy-isochorismate; (2S)-2-amino-2-deoxy-isochorismic acid; (2S)-2-amino-4-deoxy-chorismate; (2S)-2-amino-4-deoxy-chorismic acid; (2S)-2-amino-4-deoxychorismate; (5S,6S)-6-azaniumyl-5-[(1-carboxylatoethenyl)oxy]cyclohexa-1,3-diene-1-carboxylate; 2-Amino-2-deoxyisochorismate

KEGG C18054; MetaCyc CPD-9517; ChEBI 58792

Formed in:
- L-Glutamine + Chorismate <=> L-Glutamate + 2-amino-2-deoxyisochorismic acid (rxn13801, EC 2.6.1.86)
- NH3 + Chorismate <=> H2O + 2-amino-2-deoxyisochorismic acid (rxn53944)
Consumed in:
- H2O + 2-amino-2-deoxyisochorismic acid => Pyruvate + trans-2,3-dihydro-3-hydroxyanthranilic acid (rxn13823, EC 3.3.2.15)
- FMN + 2-amino-2-deoxyisochorismic acid => H+ + FMNH2 + 3-(1-Carboxyvinyloxy)anthranilate (rxn16403, EC 1.3.99.24)
- 2-amino-2-deoxyisochorismic acid => Pyruvate + H+ + Anthranilate (rxn53945)
- 2-amino-2-deoxyisochorismic acid <=> ADC (rxn56731)
- H2O + L-Glutamine + 2-amino-2-deoxyisochorismic acid <=> NH3 + L-Glutamate + ADC (rxn56738)